Text mining of the figure suggests these Homo sapiens genes: LRIG1, EGF, EGFR, PI3, KRAS

Caption: Association of the activity of metagene 19 with two distinct image phenotypes. (a) Low activity of metagene 19 is associated with low activity of LRIG1 (green arrow), and high activity of the EGF–EGF receptor (EGFR; red arrow) pathway results in cell proliferation through activating KRAS and PIK3CA. (b) High activity of metagene 19 results in high activity of LRIG1 (red arrow) with inhibition of the EGF–EGF receptor pathway (green arrow), but results in higher occurrence of EGF receptor mutations, which severs the link between LRIG1 and EGF receptor.
Paper: Non–Small Cell Lung Cancer Radiogenomics Map Identifies Relationships between Molecular and Imaging Phenotypes with Prognostic Implications. Mu Zhou, et al. Radiology.  January 2018;286(1):307-315. PMC5749594, F3b
Pathway figure: Association of the activity of metagene 19 with two distinct image phenotypes
